Reaction: Acetyl-CoA + Isepamicin <-> Coenzyme A + N6'-Acetylisepamicin (SABIO-RK)
MetaNetX Reaction: MNXR130327

Enterococcus faecalis: Acyltransferases (EC 2.3.1).
  Isepamicin + Acetyl-CoA => Coenzyme A + N6'-Acetylisepamicin; rate law Substrate inhibition; recombinant; pH 7; concentration(Acetyl-CoA) 0.0001 M, Km(Isepamicin) 1.87e-05 ± 9e-06 M, kcat/Km(Isepamicin) 8.87e+04 M^-1 s^-1, kcat 1.66 ± 0.5 s^-1, concentration(unknown compound) 0.0008 mg/ml, Ki(Isepamicin) 8.83e-05 ± 5.27e-05 M